Caption: Schematic description of the effects of different stimuli on biological functions of major kynurenine pathway enzymes (IDO-1, IDO-2, KMO). Abbreviations: CFA, Complete Freund’s Adjuvant; IAV, influenza A virus; IDO-1, indoleamine 2,3-dioxygenase 1; IDO-2, indoleamine 2,3-dioxygenase 2; KMO, kynurenine 3-monooxygenase; LPS, lipopolysaccharide; MuLV, murine leukemia retrovirus; SNI, spared nerve injury.
Paper: The Role of the Kynurenine Signaling Pathway in Different Chronic Pain Conditions and Potential Use of Therapeutic Agents. Filip Jovanovic, et al. Int J Mol Sci. 2020 Sep;21(17):6045. PMC7503462, F2
Pathway figure: Schematic description of the effects of different stimuli on biological functions of major kynurenine pathway enzymes (IDO-1, IDO-2, KMO)
